Signalling family: Signaling by Fibronectin
Organism: Homo sapiens
Source: CellPhoneDB v5

Ligand -> receptor pairs (+ joins subunits):
1. FLRT2 -> ADGRL1 (ligand-receptor; PMID 29100073, 31354411)
2. FLRT2 -> ADGRL3 (ligand-receptor; PMID 29100073, 31354411)
3. FLRT3 -> ADGRL2 (ligand-receptor; PMID 29100073, 31354411)
4. FLRT3 -> ADGRL3 (ligand-receptor; PMID 29100073, 31354411)
5. FLRT1 -> ADGRL1 (ligand-receptor; PMID 29100073, 31354411)
6. FLRT1 -> ADGRL3 (ligand-receptor; PMID 29100073, 31354411)
7. TENM2+FLRT1 -> ADGRL1 (ligand-receptor)
8. TENM2+FLRT3 -> ADGRL1 (ligand-receptor)
9. TENM2+FLRT3 -> ADGRL2 (ligand-receptor)
10. TENM3+FLRT1 -> ADGRL3 (ligand-receptor)
11. TENM3+FLRT3 -> ADGRL3 (ligand-receptor)
12. TENM4+FLRT1 -> ADGRL1 (ligand-receptor)
13. TENM4+FLRT3 -> ADGRL1 (ligand-receptor)

Ligand-side genes: FLRT1 (Leucine-rich repeat transmembrane protein FLRT1); FLRT2 (Leucine-rich repeat transmembrane protein FLRT2); FLRT3 (Leucine-rich repeat transmembrane protein FLRT3); TENM2 (Teneurin-2); TENM3 (Teneurin-3); TENM4 (Teneurin-4)
Receptor genes: ADGRL1 (Adhesion G protein-coupled receptor L1); ADGRL2 (Adhesion G protein-coupled receptor L2); ADGRL3 (Adhesion G protein-coupled receptor L3)